Niclosamide (USAN/INN)
KEGG drug D00436
Also called: Niclocide (TN)

Properties:
- Formula: C13H8Cl2N2O4
- Exact mass: 325.9861
- Mol weight: 327.12

Efficacy:
- Anthelmintic

Classification:
- Anatomical Therapeutic Chemical (ATC) classification > P ANTIPARASITIC PRODUCTS, INSECTICIDES AND REPELLENTS > P02 ANTHELMINTICS > P02D ANTICESTODALS > P02DA Salicylic acid derivatives > P02DA01 Niclosamide
- Antimicrobials > Antiparasitics > Anticestodal agents > Salicylic acid derivatives

Comment:
- Salicylanilide derivative
- ATC code: P02DA01

Cross-references:
- CAS: 50-65-7
- PubChem: 7847502
- PDB-CCD: VUT[PDBj]
- LigandBox: D00436
- NIKKAJI: J4.106H
